# FLNC mutation
KEGG variant 2318v1, Homo sapiens
Type: Loss of function
Gene: FLNC  filamin-C isoform a

[Variations]
  mutations; OmimVar: 102565

[Networks]
  Cytoskeleton in muscle cells (nt06539)

[Diseases]
  Hypertrophic cardiomyopathy (H00292)
  Distal myopathy (H00594)
  Myofibrillar myopathies (H00595)
  Restrictive cardiomyopathy (H01219)

[References]
  Eden M and Frey N. Cardiac Filaminopathies: Illuminating the Divergent Role of Filamin C Mutations in Human Cardiomyopathy. J Clin Med 10:jcm10040577 (2021) PMID:33557094
  Agarwal R et al. Filamin C Cardiomyopathy Variants Cause Protein and Lysosome Accumulation. Circ Res 129:751-766 (2021) PMID:34405687
  Song S et al. Filamin C in cardiomyopathy: from physiological roles to DNA variants. Heart Fail Rev 27:1373-1385 (2022) PMID:34535832
